Caption: Putative biogenetic pathway to lumutinines A–D (16–19).
Paper: Bisindole Alkaloids from the Alstonia Species: Recent Isolation, Bioactivity, Biosynthesis, and Synthesis . Kamal P. Pandey, et al. Molecules. 2021 Jun;26(11):3459. PMC8201064, F4
Pathway figure: Bisindole Alkaloids from the Alstonia Species: Recent Isolation, Bioactivity, Biosynthesis, and Synthesis
